Whole Transcriptome Analysis of the Effects of Type I Diabetes on Mouse Oocytes
Whole Transcriptome Analysis of the Effects of Type I Diabetes on Mouse Oocytes. Jun-Yu Ma, et al. PLoS One. 2012;7(7):e41981. PMC3404043, F3

Red, genes up-regulated in both STZ and NOD diabetic mouse oocytes; Blue, genes down-regulated in both STZ and diabetic mouse oocytes; Yellow, genes up-regulated uniquely in NOD diabetic mouse oocytes; Green, genes down-regulated uniquely in NOD diabetic mouse oocytes; Orange, genes up-regulated uniquely in STZ diabetic oocytes; and Purple, genes down-regulated uniquely in STZ diabetic mouse oocytes.

Possible Homo sapiens genes, matched automatically to the figure's text: RAD21, SMAD4, MDM2, SKP2, BUB3, PI3, PCNA, CDK7, CDK2, E2F1, DBF4, MON2, INS, POR, AR, CPE, LAT, PPIA, BUB1, EN2, SMC3, CIT
Possible Mus musculus genes, matched automatically to the figure's text: Rad21, Smad4, Mdm2, Esp1, Skp2, tu, Bub3, Pcna, Cdk7, tp, Cdk2, ap, E2f1, Dbf4, Mon2, oe, te, Por, Ar, Cpe, Lat, Ppia, Bub1, Cyl, En2, am, smc, Smc3, Cit
